MNXR152319: UDPglucose:arylamine N-D-glucosyltransferase

Reaction: UDP (MNXM1102128) + H(+) (MNXM1) + n-phenyl-beta-d-glucopyranosylamine (MNXM740043) = UDP-alpha-D-glucose (MNXM1364019) + aniline (MNXM741)
Mass and charge balanced.
Compounds:
- UDP (MNXM1102128; chebi:58223), C9H11N2O12P2, charge -3, SMILES O=C1C=CN([C@@H]2O[C@H](COP(=O)([O-])OP(=O)([O-])[O-])[C@@H](O)[C@H]2O)C(=O)N1
- H(+) (MNXM1; mnx:PROTON), H, charge 1, SMILES [H+]
- n-phenyl-beta-d-glucopyranosylamine (MNXM740043; chebi:230608), C12H17NO5, charge 0, SMILES OC[C@H]1O[C@@H](NC2=CC=CC=C2)[C@H](O)[C@@H](O)[C@@H]1O
- UDP-alpha-D-glucose (MNXM1364019; chebi:58885), C15H22N2O17P2, charge -2, SMILES O=C1C=CN([C@@H]2O[C@H](COP(=O)([O-])OP(=O)([O-])O[C@H]3O[C@H](CO)[C@@H](O)[C@H](O)[C@H]3O)[C@@H](O)[C@H]2O)C(=O)N1
- aniline (MNXM741; chebi:17296), C6H7N, charge 0, SMILES NC1=CC=CC=C1
EC numbers: 2.4.1.71 (arylamine glucosyltransferase)

The same reaction in each source database:
- KEGG R02388 (UDPglucose:arylamine N-D-glucosyltransferase): UDP-glucose + Aniline <=> UDP + N-D-Glucosylarylamine
- ModelSEED rxn01720 (UDPglucose:arylamine N-D-glucosyltransferase; R02388): UDP-glucose + Aniline = UDP + N-D-Glucosylarylamine
